Chondroitin sulfate synthase 2 (gene CHPF, UniProt Q8IZ52, HMDBP01104, locus 2q35); also called ChPF, Chondroitin glucuronyltransferase 2, Chondroitin-polymerizing factor, Glucuronosyl-N-acetylgalactosaminyl-proteoglycan 4-beta-N-acetylgalactosaminyltransferase II, N-acetylgalactosaminyl-proteoglycan 3-beta-glucuronosyltransferase II, N-acetylgalactosaminyltransferase 2

Organism: Homo sapiens
Location: Golgi apparatus; Golgi stack membrane; Single-pass type II membrane protein (Probable)
General function: Involved in transferase activity, transferring hexosyl groups
Specific function: Has both beta-1,3-glucuronic acid and beta-1,4-N-acetylgalactosamine transferase activity. Transfers glucuronic acid (GlcUA) from UDP-GlcUA and N-acetylgalactosamine (GalNAc) from UDP-GalNAc to the non-reducing end of the elongating chondroitin polymer.
Domains: CHGN (PF05679)

Reactions
UDP-N-acetyl-alpha-D-galactosamine + beta-D-glucuronosyl-(1->3)-N-acetyl-beta-D-galactosaminyl-proteoglycan = Uridine 5'-diphosphate + N-acetyl-beta-D-galactosaminyl-(1->4)-beta-D-glucuronosyl-(1->3)-N-acetyl-beta-D-galactosaminyl-proteoglycan (experimental data)
Uridine diphosphate glucuronic acid + N-acetyl-beta-D-galactosaminyl-(1->4)-beta-D-glucuronosyl-proteoglycan = Uridine 5'-diphosphate + beta-D-glucuronosyl-(1->3)-N-acetyl-beta-D-galactosaminyl-(1->4)-beta-D-glucuronosyl-proteoglycan (experimental data)
Uridine diphosphate-N-acetylgalactosamine + D-Glucuronyl-N-acetyl-1,3-beta-D-galactosaminylproteoglycan = Uridine 5'-diphosphate + N-Acetyl-beta-D-galactosaminyl-1,4-beta-D-glucuronyl-N-acetyl-1,3-beta-D-galactosaminylproteoglycan (experimental data; R04603)
UDP-D-glucuronate+ = UDP+ (experimental data; R05931)
UDP-N-acetyl-D-galactosamine+ = UDP+ (experimental data; R05932)
UDP-D-glucuronate+ = UDP+ (experimental data; R05933)
UDP-N-acetyl-D-galactosamine+ = UDP+ (experimental data; R05934)
Uridine diphosphate glucuronic acid + N-Acetyl-beta-D-galactosaminyl-(1->4)-beta-D-glucuronosylproteoglycan = Uridine 5'-diphosphate + beta-D-Glucuronosyl-(1->3)-N-acetyl-beta-D-galactosaminyl-(1->4)-beta-D-glucuronosylproteoglycan (experimental data; R07336)

Pathways
Glycosaminoglycan biosynthesis - chondroitin sulfate / dermatan sulfate (map00532)

Associated metabolites
Cobalt; Manganese; Uridine 5'-diphosphate; Uridine diphosphate-N-acetylgalactosamine; Uridine diphosphate glucuronic acid; Lactosamine; UDP-N-acetyl-alpha-D-galactosamine

Gene Ontology
Biological process: chondroitin sulfate biosynthetic process; carbohydrate metabolic process
Cellular component: Golgi cisterna membrane; Golgi membrane; integral to membrane
Component: cell part; membrane; organelle membrane; golgi membrane; golgi cisterna membrane
Function: catalytic activity; transferase activity, transferring hexosyl groups; transferase activity, transferring glycosyl groups; transferase activity
Molecular function: metal ion binding; glucuronosyl-N-acetylgalactosaminyl-proteoglycan 4-beta-N-acetylgalactosaminyltransferase activity; N-acetylgalactosaminyl-proteoglycan 3-beta-glucuronosyltransferase activity

References
PMID 14702039, PMID 15815621, PMID 15489334, PMID 11230166, PMID 17525332, PMID 12975309, PMID 12716890, PMID 12761225